Relations of Homo sapiens CIB1 in PhosphoSitePlus, through Pathway Commons

CIB1 has its phosphorylation controlled by PRKD2 [PMID 23503467].